Fkrp mouse PMID:29571322
Organism: Mus musculus
Type: Gene Ontology causal activity model
Gene products: Fkrp

Activities:
1. activity of Fkrp [mutant phenotype: PMID 29571322]
   is causally upstream of or within response to xenobiotic stimulus [mutant phenotype: PMID 29571322]

2. activity of Fkrp [mutant phenotype: PMID 29571322]
   is causally upstream of or within neuromuscular process [mutant phenotype: PMID 29571322]

3. activity of Fkrp [mutant phenotype: PMID 29571322]
   is causally upstream of or within reproductive process [mutant phenotype: PMID 29571322]

4. activity of Fkrp [mutant phenotype: PMID 29571322]
   is causally upstream of or within connective tissue replacement [mutant phenotype: PMID 29571322]

5. activity of Fkrp [mutant phenotype: PMID 29571322]
   is causally upstream of or within bone mineralization [mutant phenotype: PMID 29571322]

6. activity of Fkrp [mutant phenotype: PMID 29571322]
   is causally upstream of or within respiratory system process [mutant phenotype: PMID 29571322]

7. activity of Fkrp [mutant phenotype: PMID 29571322]
   is causally upstream of or within heart development [mutant phenotype: PMID 29571322]